Relations of Homo sapiens NFE2L1 in PhosphoSitePlus, through Pathway Commons

NFE2L1 has its phosphorylation controlled by GSK3B [PMID 23623971].